OptFlux repository model iCAC490: Glycolysis/Gluconeogenesis|glycolysis
Organism: Clostridium acetobutylicum ATCC 824
1 reaction and 1 gene.

1. D-glyceraldehyde 3-phosphate:NADP+ oxidoreductase (R01058), EC 1.2.1.9
   H2O + NADP+ + D-Glyceraldehyde 3-phosphate -> NADPH + 1.98 H+ + 3-Phospho-D-glycerate  (cytoplasm)
   Genes: CAC3657